Cd177
Organism: Mus musculus
Protein name: CD177 antigen

Ligands in cell-cell communication lists:
- Shbg (Sex hormone-binding globulin): listed by Baccin 2020, Cain 2020, Skelly 2018; secreted ligand; curators' verdict: not expressed; PMID 15862967
- Pecam1 (Platelet endothelial cell adhesion molecule): listed by CellChatDB v2, ConnectomeDB2025; PECAM1 signalling; cell-cell contact; inferred from the human pair; PMID 17580308
- Pdpn (Podoplanin): listed by ConnectomeDB2025; inferred from the human pair; PMID 34879110
- Prtn3 (Myeloblastin): listed by ConnectomeDB2025; inferred from the human pair; PMID 30236159